A human gene variant entry

[Variations]
  mutations; OmimVar: 602703

[Networks]
  Cytoskeleton in neurons (nt06541)

[Diseases]
  Lissencephaly (H00268)

The variant described above: KATNB1 mutation
KEGG variant 10300v1, Homo sapiens
Type: Loss of function
Gene: KATNB1  katanin p80 WD40 repeat-containing subunit B1

[References]
  Mishra-Gorur K et al. Mutations in KATNB1 cause complex cerebral malformations by disrupting asymmetrically dividing neural progenitors. Neuron 84:1226-39 (2014) doi:10.1016/j.neuron.2014.12.014
